MNXR95699: Alanine transaminase

Reaction: L-alanine (MNXM1105732) + pyridoxal 5'-phosphate (MNXM161) = pyruvate (MNXM23) + pyridoxamine 5'-phosphate (MNXM366)
Mass and charge balanced.
Compounds:
- L-alanine (MNXM1105732; chebi:57972), C3H7NO2, charge 0, SMILES C[C@H]([NH3+])C(=O)[O-]
- pyridoxal 5'-phosphate (MNXM161; chebi:597326), C8H8NO6P, charge -2, SMILES CC1=C(O)C(C=O)=C(COP(=O)([O-])[O-])C=N1
- pyruvate (MNXM23; chebi:15361), C3H3O3, charge -1, SMILES CC(=O)C(=O)[O-]
- pyridoxamine 5'-phosphate (MNXM366; chebi:58451), C8H12N2O5P, charge -1, SMILES CC1=C(O)C(C[NH3+])=C(COP(=O)([O-])[O-])C=N1
EC numbers: 2.6.1.54 (pyridoxamine-phosphate transaminase)

The same reaction in each source database:
- BiGG ALATA_L2 (Alanine transaminase): Pyridoxamine 5'-phosphate + Pyruvate = L-Alanine + Pyridoxal 5'-phosphate
- Rhea 30023: pyridoxal 5'-phosphate + L-alanine = pyridoxamine 5'-phosphate + pyruvate
- SABIO-RK 10879: L-Alanine + Pyridoxal phosphate = Pyruvate + Pyridoxamine phosphate
- ModelSEED rxn08103 (alanine transaminase; ALATA_L2): Pyridoxal phosphate + L-Alanine = Pyruvate + Pyridoxamine phosphate
